RAS/SKP2-driven K63-linked ubiquitination of LKB1 modulates LKB1 activation
A new mechanism for LKB1 activation. Szu-Wei Lee, et al. Mol Cell Oncol. 2018;5(3):e1035691. PMC6149727, Figure 1

RAS/SKP2-driven K63-linked ubiquitination of LKB1 modulates LKB1 activation. We demonstrated that SKP2-SCF is a direct ubiquitin ligase for liver LKB1 and that oncogenic RAS protein is an upstream regulator of the LKB1/AMPK axis, in which AMPK exists in a heterotrimeric complex (α/β/γ subunits) and is activated by LKB1-mediated Thr172 (T172) phosphorylation of AMPKα. Mechanistically, RAS/SKP2-mediated K63-linked polyubiquitination of LKB1 regulates LKB1 activity by maintaining the integrity of the LKB1-STRAD-MO25 complex and thus the function of LKB1 in cancer cell survival following energy stress. Interrupting the RAS/SKP2/LKB1 pathway by administration of a SKP2 inhibitor may be a potential strategy for cancer treatment, and further studies are required to fully understand how this pathway relates to cancer development. AMPK, AMP-activated protein kinase; K63, lysine 63; LKB1, liver kinase B1; MO25, mouse protein 25; RAS, rat sarcoma; SKP2-SCF, S-phase kinase-associated protein 2 (SKP2)-S-phase kinase-associated protein 1 (SKP1)-Cullin1-F-box; STRAD, STE20-related kinase adaptor.
